iECED1_1282: Intracellular demand
Organism: Escherichia coli ED1a
7 reactions.

Boundary reactions, cytosol, leaves the system: P-Cresol; 5'-deoxyribose; Aminoacetaldehyde; S-Adenosyl-4-methylthio-2-oxobutanoate; (2R,4S)-2-methyl-2,3,3,4-tetrahydroxytetrahydrofuran; Oxamate.
Boundary reactions, periplasm, leaves the system: 2 3 2'3' Tetrakis beta hydroxymyristoyl D glucosaminyl 1 6 beta D glucosamine 1 4' bisphosphate.